E2F1: innate immunity interactions
Curated in InnateDB. Organism: Homo sapiens.

E2F1 phsically associates with BMP2 gene (physical association; BMP2 DNA). chromatin immunoprecipitation assay, epithelial cell, cervical cancer cell line, PMID 24912499
E2F1 phsically associates with DUSP6 gene (physical association; DUSP6 DNA). chromatin immunoprecipitation assay, epithelial cell, cervical cancer cell line, PMID 24912499
E2F1 phsically associates with E2F3 gene (physical association; E2F3 DNA). chromatin immunoprecipitation assay, epithelial cell, cervical cancer cell line, PMID 24912499
E2F1 phsically associates with GADD45B gene (physical association; GADD45B DNA). chromatin immunoprecipitation assay, epithelial cell, cervical cancer cell line, PMID 24912499
E2F1 phsically associates with MLL5 gene (physical association; MLL5 DNA). chromatin immunoprecipitation assay, epithelial cell, cervical cancer cell line, PMID 24912499
E2F1 phsically associates with SERPINF1 gene (physical association; SERPINF1 DNA). chromatin immunoprecipitation assay, epithelial cell, cervical cancer cell line, PMID 24912499
E2F1 physically associates with FGFR2 gene (physical association; FGFR2 DNA). chromatin immunoprecipitation assay, epithelial cell, breast adenocarcinoma cell line, PMID 24290378
E2F1 physically associates with H19 promoter (physical association; H19 DNA). chromatin immunoprecipitation assay, hepatocyte, hepatoma cell line, PMID 24761865
E2F1 physically associates with MFAP1 promoter (physical association; MFAP1 DNA). chromatin immunoprecipitation assay, epithelial cell, breast adenocarcinoma cell line, PMID 24290378
E2F1 physically associates with MIR203 promoter (physical association; MIR203 DNA). chromatin immunoprecipitation assay, esophageal squamous cell carcinoma cell line, PMID 25216463
E2F1 physically associates with RPS3 promoter (physical association; RPS3 DNA). chromatin immunoprecipitation array, epithelial cell, cervical cancer cell line, PMID 24852203
E2F1 physically asssociates with BAX promoter (physical association; BAX DNA). chromatin immunoprecipitation assay, epithelial cell, osteosarcoma cell line, PMID 22480684
E2F1 physically asssociates with CDKN1A promoter (physical association; CDKN1A DNA). chromatin immunoprecipitation assay, epithelial cell, osteosarcoma cell line, PMID 22480684
E2F1 physically asssociates with PIN1 promoter (physical association). chromatin immunoprecipitation assay, epithelial cell, mammary epithelial cell line, PMID 12101225
TP53 physically associates with E2F1 (physical association). anti bait coimmunoprecipitation, epithelial cell, osteosarcoma cell line, PMID 22480684